# Furovirus coat protein readthrough
KEGG ortholog K27059
Symbol: CP-CP2

## Functional classification
KEGG Orthology (KO) > Brite Hierarchies > Viral protein families > Viral proteins
Viral proteins > +ssRNA viruses > Virgaviridae

## References
Shirako Y and Wilson TM. Complete nucleotide sequence and organization of the bipartite RNA genome of soil-borne wheat mosaic virus. Virology 195:16-32 (1993) PMID:8317092
Yamamiya A and Shirako Y. Construction of full-length cDNA clones to Soil-borne wheat mosaic virus RNA1 and RNA2, from which infectious RNAs are transcribed In vitro: virion formation and  systemic infection without expression of the N-terminal and C-terminal extensions  to the capsid protein. Virology 277:66-75 (2000) doi:10.1006/viro.2000.0587
